Possible signaling mechanism for cigarette smoke and FGF23-mediated regulation of FGFR4/PLCG/calcineurin/NFAT pathway
Fibroblast Growth Factor 23 and Klotho Contribute to Airway Inflammation. Stefanie Krick, et al. Eur Respir J. 2018 Jul;52(1):1800236. PMC6044452, F8

Possible signaling mechanism for cigarette smoke and FGF23-mediated regulation of FGFR4/PLCγ/calcineurin/NFAT pathway. Diagram illustrating the direct effects of FGF23 and cigarette smoke on the COPD airway epithelium: cigarette smoke induces upregulation of FGFR4 and decreases klotho expression in the bronchial epithelium. In combination with elevated FGF23 plasma levels in COPD activates FGFR4/PLCγ/calcineurin/NFAT signaling to release IL-1β thereby inducing inflammation. Definition of Abbreviations: IL=interleukin, FGF=fibroblast growth factor, FGFR= FGF receptor, NFAT= Nuclear factor of activated T-cells, PLC=phospholipase C.

Candidate Homo sapiens genes, from OCR of the figure and alias matching: FGFR4, IL1B, FGF23, COPD
